AZGP1
Organism: Homo sapiens
Identifier: P25311
Protein name: Zinc-alpha-2-glycoprotein

Regulation collected from pathway and interaction resources:
GATA2 (Endothelial transcription factor GATA-2) represses transcription of AZGP1 [ENCODE-distal, ExTRI, NTNU.Curated; PMID 19684615]
Binding partners, no direction known: AZGP1 [HINT, HPRD; PMID 10206894, 31506272, 3422450, 9114041]

Intercellular roles and location: extracellular, intracellular, ligand, secreted